OptFlux repository model iBT721: Exchange and demand reactions
Organism: Lactiplantibacillus plantarum WCFS1
113 reactions.

Boundary reactions, extra_organism, leaves the system: 2 Aminoethyl phosphonate; L 2 hydroxyisocaproate; 2 methyl butanoic acid; 2 Methylbutanal; 2 methylbutanol; 2 methylpropanoic acid; 2 methylpropanal; 2 methylpropanol; R 3 4 Hydroxyphenyl lactate; 3 methylbutanoic acid; 3 methylbutanal; 3 methylbutanol; 4 Aminobutanoate; Acetate; Acetaldehyde; N Acetyl D galactosamine; N Acetyl D glucosamine; R Acetoin; L Arabinose; L Arginine; L Aspartate; Benzaldehyde; cellobiose; Choline; CO2; Cytosine; Deoxycytidine; Dihydroxyacetone; Diacetyl; Deoxyribose; Ethanol; Folate; Formate; L Fucose; Galactitol; D Gluconate; Glycine betaine; Glycerol; Glycolate; glycogen; Histamine; Hypoxanthine; imidazole lactate; Indolelactate; D Lactate; L Lactate; Melibiose; L Methionine; Methional; Ammonium; Phenylacetaldehyde; Phenylethyl alcohol; Phenol; Phenyl lactate; Putrescine; Pyruvate; D Ribose; Sulfate; Spermidine; Succinate; Trehalose.
Boundary reactions, extra_organism, enters the system: 4 Aminobenzoate; L Alanine; Biotin; Citrate; L Cysteine; D Glucose; L Glutamate; Glycine; L Histidine; L Isoleucine; L Leucine; L Lysine; Orotate; L Phenylalanine; Pyridoxamine; Pyridoxine; L Serine; Thiamin; L Threonine; L Tryptophan; L Tyrosine; L Valine.
Boundary reactions, extra_organism, both ways: Adenine; Guanine; H2O; H; Inosine; Mn2; Sodium; Nicotinate; Phosphate; R Pantothenate; L Proline; Riboflavin; Thymidine; Uracil; Xanthine.
Boundary reactions, extra_organism, closed by default: L Asparagine; R R 2 3 Butanediol; D Fructose; L Glutamine; Lactose; L Malate; Maltose; D Mannose; D Mannitol; Nitrite; Nitrate; O2; D Sorbitol; Sucrose.
Boundary reactions, cytosol, leaves the system: 4 hydroxy 5 methyl 3 2H furanone.